ROH (cpd11848) in ModelSEED biochemistry

formula HOR, charge 0, mass 18.0; SMILES *O

KEGG C01335

Formed in:
- H2O + D-Glucoside <=> D-Glucose + ROH (rxn06403, EC 3.2.1.21)
- O2 + RH + Reduced flavoprotein <=> H2O + ROH + Oxidized flavoprotein (rxn06597, EC 1.14.14.1)
- 2 RSH + ROOH <=> H2O + ROH + R-S-S-R (rxn07199, EC 1.11.1.15)
- 2 H+ + ROOH + Tryparedoxin <=> H2O + ROH + Tryparedoxin disulfide (rxn12050, EC 1.11.1.-, 1.11.1.15)
- TSH + ROOH <=> H2O + TSST + ROH (rxn12052, EC 1.11.1.15)
- H2O + beta-D-Mannoside <=> D-Mannose + ROH (rxn14256, EC 3.2.1.25)
- H2O + beta-D-Mannoside <=> ROH + alpha-D-Mannose (rxn15766, EC 3.2.1.25)
- H2O + beta-D-Mannoside <=> beta-D-Mannose + ROH (rxn15767, EC 3.2.1.25)
- H2O2 + H+ + RH <=> H2O + ROH (rxn16349, EC 1.11.2.1)
- H2O + D-Glucoside <=> ROH + alpha-D-Glucose (rxn39403)
Consumed in:
- UDP-glucose + ROH <=> UDP + H+ + D-Glucoside (rxn06402, EC 2.4.1.35)
- trans-Cinnamoyl beta-D-glucoside + ROH <=> D-Glucose + Alkyl cinnamate (rxn06685, EC 2.3.1.152)
- UDPglucuronate + ROH <=> UDP + H+ + Glucuronide (rxn14014, EC 2.4.1.17)